Reaction: (9R,13R)-12-oxophytodienoic acid + NADPH = NADP(+) + (1R,2R)-OPC-8
Mass and charge balanced.
Compounds:
- (9R,13R)-12-oxophytodienoic acid (MNXM13629; chebi:34005), C18H28O3, charge 0, SMILES CC/C=C\C[C@H]1C(=O)C=C[C@H]1CCCCCCCC(=O)O
- NADPH (MNXM738702; chebi:57783), C21H26N7O17P3, charge -4, SMILES NC(=O)C1=CN([C@@H]2O[C@H](COP(=O)([O-])OP(=O)([O-])OC[C@H]3O[C@@H](N4C=NC5=C4N=CN=C5N)[C@H](OP(=O)([O-])[O-])[C@@H]3O)[C@@H](O)[C@H]2O)C=CC1
- NADP(+) (MNXM5; chebi:58349), C21H25N7O17P3, charge -3, SMILES NC(=O)C1=CC=C[N+]([C@@H]2O[C@H](COP(=O)([O-])OP(=O)([O-])OC[C@H]3O[C@@H](N4C=NC5=C4N=CN=C5N)[C@H](OP(=O)([O-])[O-])[C@@H]3O)[C@@H](O)[C@H]2O)=C1
- (1R,2R)-OPC-8 (MNXM732652; chebi:15720), C18H29O3, charge -1, SMILES CC/C=C\C[C@H]1C(=O)CC[C@H]1CCCCCCCC(=O)[O-]

The same reaction in each source database:
- KEGG: 8-[(1R,2R)-3-Oxo-2-{(Z)-pent-2-enyl}cyclopentyl]octanoate + NADP+ <=> (9R,13R)-12-Oxo-phytodienoic acid + NADPH + H+

Names: 8-[(1R,2R)-3-oxo-2-{(Z)-pent-2-enyl}cyclopentyl]octanoate:NADP+ 4-oxidoreductase; 12-oxophytodienoate reductase
EC numbers: 1.3.1.42 (12-oxophytodienoate reductase)
Source identifiers: KEGG R12992
MetaNetX MNXR199108
